Reaction: UDP + G05309 = G00388 + UDP-N-acetyl-D-galactosamine
Not balanced or not checked.
Compounds:
- UDP (MNXM1102130; keggG:G10619)
- G05309 (MNXM9254; keggG:G05309)
- G00388 (MNXM13333; keggG:G00388)
- UDP-N-acetyl-D-galactosamine (MNXM730213; keggG:G10611)

The same reaction in each source database:
- KEGG: UDP-N-acetyl-D-galactosamine + G00388 <=> UDP + G05309

Names: N-acetyl-beta-glucosaminyl-glycoprotein 4-beta-N-acetylgalactosaminyltransferase
EC numbers: 2.4.1.244 (N-acetyl-beta-glucosaminyl-glycoprotein 4-beta-N-acetylgalactosaminyltransferase)
Source identifiers: KEGG R07610
MetaNetX MNXR111213
